Curated chemical-gene interactions, Comparative Toxicogenomics Database
Organism: Tigriopus japonicus

The compound results in decreased expression of mRNA:
- SOD1, SOD2 (PMID 21550634)

Compound: tributyltin (MeSH C011559)
